OR6P1 (olfactory receptor, family 6, subfamily P, member 1)
Signalling relations curated in SPIKE. Organism: Homo sapiens.

- Member of: Olfactory receptors-F6 (family)